O,O-diethyl O-3,5,6-trichloro-2-pyridyl phosphate
Spodoptera frugiperda, Comparative Toxicogenomics Database, MeSH C009618

Effects on cell and tissue processes:
- O,O-diethyl O-3,5,6-trichloro-2-pyridyl phosphate results in increased regulation of action potential firing rate, in Ganglia, Invertebrate (PMID 32828370)
